CYP2C19 (Homo sapiens): relations recorded in HumanCyc
The pairs below are inferred automatically from reactions and complexes. Any citations are for those, not for the pair itself.

CYP2C19 controls consumption of (4S)-limonene.
CYP2C19 controls production of (-)-cis-carveol.